Relations of Homo sapiens C1QC in Comparative Toxicogenomics Database, through Pathway Commons
Gene-to-gene relations here were derived automatically, often by joining two papers through a shared chemical. They need not mean that one gene acts on the other.

C1QC has its state changed by ABCG2 [PMID 23896426, 37660740]; ATOX1 [PMID 23896426, 32278528]; ATP7A [PMID 11350187, 14985339, 15467011, 15923132, 21336677, 23345593 and 5 more]; ATP7B [PMID 16549536, 23896426, 24368744, 24522273, 32278528]; CA1 [PMID 23720494, 23896426]; CLDN3 [PMID 23053666, 23896426]; CLDN4 [PMID 23053666, 23896426]; EGF [PMID 1502195, 23896426]; ESR1 [PMID 23896426, 31689473]; GCLC [PMID 23896426]; HSPA1B [PMID 16513158, 23896426]; IFNA1 [PMID 16005709, 23896426]; IFNA13 [PMID 16005709, 23896426]; IFNG [PMID 19306086, 23896426]; IL1A [PMID 1502195, 9278552, 23896426]; IL1B [PMID 1502195, 23896426]; IL6 [PMID 16513158, 20471814, 21333594, 23896426]; LEP [PMID 10965932, 23896426]; MCOLN1 [PMID 20864526, 23896426]; MIR182 [PMID 22045813, 23896426]; MIR183 [PMID 22045813, 23896426]; MIR96 [PMID 22045813, 23896426]; MT1A [PMID 22995156, 23896426]; MT2A [PMID 20303360, 21328412, 23896426]; MTHFR [PMID 23896426, 24583748].
C1QC has its state changed by NBDY [PMID 23720494, 23896426]; NGB [PMID 19154338, 23896426]; PPCDC [PMID 23720494, 23896426]; PSEN1 [PMID 21239495, 23896426]; SCO1 [PMID 21563821, 23896426]; SCO2 [PMID 21563821, 23345593, 23896426]; SELENBP1 [PMID 23720494, 23896426]; SLC11A2 [PMID 12388109, 19306086, 22562489, 23896426, 28904291]; SLC30A1 [PMID 18615482, 23896426]; SLC30A2 [PMID 17065149, 17126599, 17349999, 19494234, 19496757, 23896426]; SLC30A3 [PMID 17349999, 23896426]; SLC30A5 [PMID 17234632, 23896426]; SLC30A8 [PMID 16984975, 23896426]; SLC31A1 [PMID 23896426, 25594011, 32278528]; SLC31A2 [PMID 23896426, 24522273]; SLC39A1 [PMID 11301334, 12888280, 14525987, 15322118, 17126599, 23896426 and 1 more]; SLC39A14 [PMID 23896426, 28904291]; SLC39A4 [PMID 12801924, 14709598, 15322118, 17126599, 17202136, 23896426]; SLC39A6 [PMID 12839489, 17126599, 18272141, 23896426]; SLC39A8 [PMID 18390834, 22345571, 23896426, 26102734, 34822840]; SLC47A1 [PMID 23896426, 27871888]; SLC47A2 [PMID 23896426, 27871888]; SMIM1 [PMID 23720494, 23896426]; TNF [PMID 7532385, 16513158, 19306086, 22345571, 23896426]; TRPM7 [PMID 23896426, 30770447, 32080757].
C1QC has its state changed by TRPV5 [PMID 23896426, 23968883]; TRPV6 [PMID 21146870, 23896426, 23968883].
C1QC is affected by 2,3,7,8-tetrachlorodibenzodioxine [PMID 20044593, 21215274, 32109520, 34747641]; 2,4,6-tribromophenol [PMID 31675489]; 3,3',5,5'-tetrabromobisphenol A [PMID 31675489]; Copper; Zinc deficiency; aflatoxin B1 [PMID 30157460]; benzo[a]pyrene [PMID 27901495]; cadmium atom; calcitriol [PMID 26485663]; medroxyprogesterone acetate [PMID 20843944]; nickel atom [PMID 24768652, 25583101]; nickel sulfate [PMID 16780908]; valproic acid [PMID 29154799].
C1QC is in a complex with C1QA [PMID 938474, 14681455, 18250442, 20548024, 22536204, 26489954 and 4 more]; C1QB [PMID 938474, 14681455, 18250442, 20548024, 22536204, 26489954 and 4 more].